EC 3.6.5.3: protein-synthesizing GTPase (BRENDA) (part 3 of 6)
Reaction: GTP + H2O = GDP + phosphate

Mohammad-Qureshi, S.S.; Jennings, M.D.; Pavitt, G.D. Clues to the mechanism of action of eIF2B, the guanine-nucleotide-exchange factor for translation initiation (2008), Biochem. Soc. Trans., 36, 658-664.
Organisms: Saccharomyces cerevisiae
Protein: GCD6 (P32501)
Substrates and products: GTP + H2O -> GDP + phosphate
Activators (+): phosphorylation; active in GTP-bound form, inactive in GDP-bound form
Inhibitors (-): subunit alpha, beta and delta of eIF2B down-regulates activity of the eIF2B catalytic subcomplex
Variants: E569A (lethal mutation); E569D (lethal mutation, reduced binding to subunit gamma of eIF2); E569K (lethal mutation, reduced binding to subunit gamma of eIF2); E569Q (lethal mutation, reduced binding to subunit gamma of eIF2); L568A (cold sensitivity, defect on protein interaction); inherited mutations cause fatal brain disorder: childhood ataxia with central nervous system hypomyelination, leukoencephalopathy with vanishing white matter, eIF2B-related disorders; mutations in subunit beta destabilize interaction between eIF2, eIF1A, eIF3 and eIF5; S576N (slow-growing, cold sensitivity, defect on protein interaction); T552I (slow-growing, cold sensitivity, defect on protein interaction); W699A (lethal mutation, weakens binding to subunit beta and gamma of eIF2, prevents nucleotide exchange)
Subunits: heteropentamer (alphabetagammadeltaepsilon); trimer (alphabetagamma)
Names used: eIF 2; eIF2B; eIF5; eukaryotic initiation factor 2; GTPase-activating protein; guanine-nucleotide-exchange factor of eIF2

Qin, H.; Grigoriadou, C.; Cooperman, B.S. Interaction of IF2 with the ribosomal GTPase-associated center during 70S initiation complex formation (2009), Biochemistry, 48, 4699-4706.
Organisms: Escherichia coli, Geobacillus stearothermophilus
Substrates and products: puromycin + 50S subunit {?} [Escherichia coli]
Variants: G378C (more stable binding within the 70S initiation complex of Bst-IF2*GDP) [Geobacillus stearothermophilus]
Names used: Bst-IF2 [Geobacillus stearothermophilus]; Eco-IF2 [Escherichia coli]; EF-Tu [Escherichia coli]; IF1 [Escherichia coli]; IF2 [Escherichia coli, Geobacillus stearothermophilus]; IF3 [Escherichia coli]; initiation factor 2 [Escherichia coli]

Grigorenko, B.L.; Shadrina, M.S.; Topol, I.A.; Collins, J.R.; Nemukhin, A.V. Mechanism of the chemical step for the guanosine triphosphate (GTP) hydrolysis catalyzed by elongation factor Tu (2008), Biochim. Biophys. Acta, 1784, 1908-1917.
Organisms: Thermus aquaticus, Thermus thermophilus
Protein: tuf (Q01698) [Thermus aquaticus]; tufA (P60338) [Thermus thermophilus]
Substrates and products: GTP + H2O -> GDP + phosphate [Thermus thermophilus, Thermus aquaticus]
Activators (+): active in GTP-bound form, inactive in GDP-bound form [Thermus thermophilus, Thermus aquaticus]
Names used: EF-Tu [Thermus thermophilus, Thermus aquaticus]; elongation factor Tu [Thermus thermophilus, Thermus aquaticus]

Ruggiero, I.; Cantiello, P.; Lamberti, A.; Sorrentino, A.; Martucci, N.M.; Ruggiero, A.; Arcone, R.; Vitagliano, L.; Arcari, P.; Masullo, M. Biochemical characterisation of the D60A mutant of the elongation factor 1alpha from the archaeon Sulfolobus solfataricus (2009), Biochimie, 91, 835-842.
Organisms: Saccharolobus solfataricus
Substrates and products: GTP + H2O -> GDP + phosphate (60°C)
Inhibitors (-): GDP
Ki: 0.0008 mM for GDP; 0.0029 mM for GDP (mutant D60A)
KM: 0.0018 mM for GTP (mutant D60A); 0.0027 mM for GTP
Variants: D60A (1.4fold slower hydrolysis of GTP)
Subunits: monomer (1*49000, SDS-PAGE and gel filtration)
Molecular weight: 49000 Da (gel filtration); 49000 Da (SDS-PAGE)
Temperature optimum: 60 °C (assay at)
Thermal stability: 87-96 °C (half-inactivation time 99 min at 87°C, half-inactivation time 3.5 min at 96°C); 93.6 °C (temperature for half denaturation of D60A mutant); 95.1 °C (temperature for half denaturation)
Cloning: expression in Escherichia coli BL21
Names used: EF 1 alpha; elongation factor 1 alpha

Miyoshi, T.; Nomura, T.; Uchiumi, T. Engineering and characterization of the ribosomal L10.L12 stalk complex. A structural element responsible for high turnover of the elongation factor G-dependent GTPase (2009), J. Biol. Chem., 284, 85-92.
Organisms: Escherichia coli, Thermus thermophilus
Protein: used in hybrid system with Thermus thermophilus ribosomal protein L11 - EC 3.6.5.3 [Escherichia coli]; used in hybrid system with Escherichia coli ribosomal proteins L10, L11, L12 - EC 3.6.5.3 [Thermus thermophilus]
Substrates and products: GTP + H2O -> GDP + phosphate (0.5 mM GTP, 37°C, 10 min) [Thermus thermophilus, Escherichia coli]
Variants: used as a hybrid sytem with Escherichia coli ribsomal proteins L10, L11, L12 [Thermus thermophilus]; used as a hybrid sytem with Thermus thermophilus ribsomal protein L11 [Escherichia coli]
Subunits: heptamer [Thermus thermophilus]; pentamer [Escherichia coli]
Temperature optimum: 37 °C (assay at) [Thermus thermophilus, Escherichia coli]
Cloning: expression in Escherichia coli BL21 [Thermus thermophilus, Escherichia coli]
Purification: DEAE Sephadex A-50 column [Escherichia coli]
Names used: Ec-L10 [Escherichia coli]; Ec-L11 [Escherichia coli]; Ec-L12 [Escherichia coli]; EF-G [Escherichia coli]; elongation factor [Escherichia coli]; L10 [Escherichia coli]; L11 [Thermus thermophilus, Escherichia coli]; L12 [Escherichia coli]; Tt-L11 [Thermus thermophilus]

Acker, M.G.; Shin, B.S.; Nanda, J.S.; Saini, A.K.; Dever, T.E.; Lorsch, J.R. Kinetic analysis of late steps of eukaryotic translation initiation (2009), J. Mol. Biol., 385, 491-506.
Organisms: Saccharomyces cerevisiae
Activators (+): GTP hydrolysis is essential for release of eIF5B from the 80S ribosomal subunit
Variants: T439A (reduced ribosomal subunit joining)
Names used: eIF5B; eukaryotic initiation factor 5B

Alone, P.V.; Cao, C.; Dever, T.E. Translation initiation factor 2gamma mutant alters start codon selection independent of Met-tRNA binding (2008), Mol. Cell. Biol., 28, 6877-6888.
Organisms: Saccharomyces cerevisiae, Saccharomyces cerevisiae J293
Substrates and products: Met-tRNA + 40S ribosomal subunit {?} [Saccharomyces cerevisiae, Saccharomyces cerevisiae J293]
Variants: A208V (suppressor mutation to rescue growth defect associated with N135D mutation) [Saccharomyces cerevisiae]; A219T (suppressor mutation to rescue growth defect associated with N135D mutation, as single mutant slow-growth phenotype) [Saccharomyces cerevisiae]; A382V (suppressor mutation to rescue growth defect associated with N135D mutation) [Saccharomyces cerevisiae]; N135A (growth defect) [Saccharomyces cerevisiae]; N135D (slow-growth phenotype, imparied Met-tRNA binding to eIF2) [Saccharomyces cerevisiae]; N135K (growth defect, recessive lethal mutation) [Saccharomyces cerevisiae]
Names used: eIF2 [Saccharomyces cerevisiae]; translation initiation factor 2 [Saccharomyces cerevisiae]; translation initiation factor 2 gamma [Saccharomyces cerevisiae]

Shin, B.S.; Kim, J.R.; Acker, M.G.; Maher, K.N.; Lorsch, J.R.; Dever, T.E. rRNA suppressor of a eukaryotic translation initiation factor 5B/initiation factor 2 mutant reveals a binding site for translational GTPases on the small ribosomal subunit (2009), Mol. Cell. Biol., 29, 808-821.
Organisms: Saccharomyces cerevisiae, Saccharomyces cerevisiae NOY891
Substrates and products: GTP + H2O -> GDP + phosphate [Saccharomyces cerevisiae, Saccharomyces cerevisiae NOY891]
Variants: H480I (impair of GTP hydrolysis and yeast cell growth) [Saccharomyces cerevisiae]; H480I/A709V (double mutant, faster yeast cell growth) [Saccharomyces cerevisiae]; H480I/F643R (double mutant, suppression of H480I-mutant mediated slow yeast cell growth) [Saccharomyces cerevisiae]; H480I/G642F (double mutant, suppression of H480I-mutant mediated slow yeast cell growth) [Saccharomyces cerevisiae]; H480I/I634G (double mutant, suppression of H480I-mutant mediated slow yeast cell growth) [Saccharomyces cerevisiae]; H480I/V637A (double mutant, suppression of H480I-mutant mediated slow yeast cell growth) [Saccharomyces cerevisiae]; H480I/V637G (double mutant, suppression of H480I-mutant mediated slow yeast cell growth) [Saccharomyces cerevisiae]; T439A (slow-growth phenotype) [Saccharomyces cerevisiae]; T439A/F643R (double mutant, suppression of T439A-mutant mediated slow yeast cell growth) [Saccharomyces cerevisiae]; T439A/V637G (double mutant, suppression of T439A-mutant mediated slow yeast cell growth) [Saccharomyces cerevisiae]
Names used: eIF5B [Saccharomyces cerevisiae]; ribosome-dependent GTPase [Saccharomyces cerevisiae]

Ransom-Hodgkins, W.D. The application of expression analysis in elucidating the eukaryotic elongation factor one alpha gene family in Arabidopsis thaliana (2009), Mol. Genet. Genomics, 281, 391-405.
Organisms: Arabidopsis thaliana
Protein: A1 (P0DH99), A3 (Q0WL56), A4 (Q8GTY0), A2 (Q8W4H7)
Metals and ions: decreased gene expression of A1, A2, A3 and A4 gene under iron deficiency
Expression: down-regulated (after treatment with 50 microM Zearalenone, abscisic acid, 10 microM paclobutrazole, 10 microM aminoethoxyvinylglycine, 10 microM gibberellin, 10 microM 1-N-naphthylphthalamic acid, 10 microM brassinolide, 10 microM methyl jasmonate, 45 mM nitrate and 90 mM sucrose, osmotic stress); down-regulated (decreased gene expression of A1 and A4 gene after powdery mildew treatment); down-regulated (decreased gene expression of A1, A2, A3 and A4 gene induced by abiotic stresses like salt, touch, elevated CO2); down-regulated (decreased gene expression of A2 with 24-h dark treatment or blue light stimulus); up-regulated (2fold increased gene expression level of A2 and A4 after treatment with ethylene, cytokinin, gibberellin); up-regulated (after interaction with mycorrhiza or nematode and treatment with 10 microM cycloheximide, 0.1 mM isoxaben, 6-benzyl adenine, 10 microM daminozide, 10 microM prohexadione, 10 microM ibuprofen, sucrose, 4°C cold stress); up-regulated (increased A2 gene expression in response to vernalization); up-regulated (increased gene expression of A1, A2, A3 and A4 in response to light); up-regulated (stimulation of gene expression of A1 and A2 gene by Phytophthora infestans)
Source tissue: embryo; flower; inflorescence; leaf; meristem; root; seed; shoot; silique; stem
Names used: eEF1A (genes A1, A2, A3, A4); eukaryotic elongation factor one alpha

Hirokawa, G.; Iwakura, N.; Kaji, A.; Kaji, H. The role of GTP in transient splitting of 70S ribosomes by RRF (ribosome recycling factor) and EF-G (elongation factor G) (2008), Nucleic Acids Res., 36, 6676-6687.
Organisms: Escherichia coli, Escherichia coli DH5-alpha
Protein: strain DH5alpha [Escherichia coli, Escherichia coli DH5-alpha]
Substrates and products: GTP + H2O <=> ? (70S ribosome, ribosome recycling factor, EF-G, GTP, 30°C, 15 min) [Escherichia coli, Escherichia coli DH5-alpha]
Inhibitors (-): spermidine (2mM) [Escherichia coli]
Temperature optimum: 30 °C (assay at) [Escherichia coli]
Names used: EF-G [Escherichia coli]; elongation factor G [Escherichia coli]; IF3 [Escherichia coli]; initiation factor 3 [Escherichia coli]

Villa, E.; Sengupta, J.; Trabuco, L.G.; LeBarron, J.; Baxter, W.T.; Shaikh, T.R.; Grassucci, R.A.; Nissen, P.; Ehrenberg, M.; Schulten, K.; Frank, J. Ribosome-induced changes in elongation factor Tu conformation control GTP hydrolysis (2009), Proc. Natl. Acad. Sci. USA, 106, 1063-1068.
Organisms: Escherichia coli
Protein: tufB (P0CE48)
Substrates and products: GTP + H2O -> ? (kirromycin + H20)
Activators (+): activity triggered by ribosome-induced conformational changes of EF-Tu
Names used: EF-Tu; elongation factor Tu

Gregory, S.T.; Carr, J.F.; Dahlberg, A.E. A signal relay between ribosomal protein S12 and elongation factor EF-Tu during decoding of mRNA (2009), RNA, 15, 208-214.
Organisms: Thermus thermophilus, Thermus thermophilus JC469
Protein: and strains JC496, JC 499, JC503 [Thermus thermophilus, Thermus thermophilus JC469]
Substrates and products: GTP + H2O -> GDP + phosphate [Thermus thermophilus, Thermus thermophilus JC469]
Variants: A375T (resistance to kirromycin, abolished streptomycin resistance of mutants of ribosomal protein S12) [Thermus thermophilus]
Names used: EF-Tu [Thermus thermophilus]; elongation factor Tu [Thermus thermophilus]

Savelsbergh, A.; Rodnina, M.V.; Wintermeyer, W. Distinct functions of elongation factor G in ribosome recycling and translocation (2009), RNA, 15, 772-780.
Organisms: Escherichia coli
Substrates and products: GTP + H2O -> GDP + phosphate (37°C)
Inhibitors (-): Fusidic acid (inhibition of ribosome disassembly by EF-G and ribosome recycling factor, no influence on GTP hydrolysis); vanadate (inhibition of ribosome disassembly, no influence on GTP hydrolysis)
Names used: EF-G; elongation factor G

Satpati, P.; Simonson, T. Conformational selection by the aIF2 GTPase: a molecular dynamics study of functional pathways (2012), Biochemistry, 51, 353-361.
Organisms: Saccharolobus solfataricus
Natural substrates and products: GTP + H2O -> GDP + phosphate
Substrates and products: structure-activity relationship, molecular dynamics simulations, overview
Metals and ions: Mg2+ (required)
KM: substrate and product binding kinetics and thermodynamics, overview
Subunits: structure-activity relationship, molecular dynamics simulations, overview
Crystal structure: crystal structure analysis, overview
Names used: aIF2; aIF2 GTPase; archaeal initiation factor 2

Fischer, J.J.; Coatham, M.L.; Eagle Bear, S.; Brandon, H.E.; De Laurentiis, E.I.; Shields, M.J.; Wieden, H.J. The ribosome modulates the structural dynamics of the conserved GTPase HflX and triggers tight nucleotide binding (2012), Biochimie, 94, 1647-1659.
Organisms: Saccharolobus solfataricus
Substrates and products: HflX interacts with 50S and 70S particles, and also with the 30S subunit, independent of the nucleotide-bound state and in tight binding, minimal model for the functional cycle of HflX, interaction with the 70S ribosome and functional mechanism of HflX, overview
Metals and ions: Mg2+ (required)
KM: pre-steady-state kinetic analysis of HflX and Hflx ribosomal complexes interacting with GDP and a nonhydrolyzable analogue of mant-GTP, overview
Function: HflX-GTP exists in a structurally distinct 50S- and 70S-bound form that stabilizes GTP binding up to 70000fold and that may represent the GTPase-activated state. This activation is likely required for efficient GTP-hydrolysis, and may be similar to that observed in elongation factor G; physiological function (the universally conserved GTPase HflX is a putative translation factor whose GTPase activity is stimulated by the 70S ribosome as well as the 50S but not the 30S ribosomal subunit)
Subunits: x * 50500, His6-tagged Hflx, SDS-PAGE
Molecular weight: 50500 Da (x * 50500, His6-tagged Hflx, SDS-PAGE)
pH optimum: 7.5 (assay at)
Temperature optimum: 37 °C (assay at)
Names used: GTPase HflX; HflX

Nguyen, B.; Ticu, C.; Wilson, K.S. Intramolecular movements in EF-G, trapped at different stages in its GTP hydrolytic cycle, probed by FRET (2010), J. Mol. Biol., 397, 1245-1260.
Organisms: Escherichia coli
Natural substrates and products: GTP + H2O -> GDP + phosphate
Substrates and products: 2',3'-O-N'-methylanthranilate-GTP + H2O -> 2',3'-O-N'-methylanthranilate-GDP + phosphate (2',3'-O-N'-methylanthranilate, i.e. mant, is attached to GTP. EF-G binds and efficiently hydrolyzes mant-GTP in a ribosome-dependent manner); residue 196 is located in a solvent-exposed location of the G' subdomain, while its neighboring helices AG' and BG' make contacts with protein L7/L12 of the ribosome. The latter contacts involve conserved electrostatically interacting residues that allosterically activate GTP hydrolysis in the G domain of EF-G. Residue 58 moves substantially from its initial ordered position adjacent to helix BIII
Inhibitors (-): viomycin and fusidic acid do not prevent GTP hydrolysis, but these antibiotics trap EF-G on the ribosome before or after ribosomal translocation, respectively
KM: ribosome binding kinetics of GTP hydrolysis-inactive recombinant EF-G mutants 58C and 196C labeled with 2',7'-difluorofluorescein maleimide, i.e. 58C-mant and 196C-mant, overview
Function: cyclical movements of switch element I, sw1, within EF-G, Sw1 exposure depends on EF-G functional state, conformational changes in sw1 help to drive the unidirectional EF-G cycle during protein synthesis, intramolecular movements in EF-G, overview; physiological function (elongation factor G, EF-G, is one of several GTP hydrolytic proteins that cycles repeatedly on and off the ribosome during protein synthesis in bacterial cells. In the functional cycle of EF-G, hydrolysis of GTP is coupled to tRNA-mRNA translocation in ribosomes. GTP hydrolysis induces conformational rearrangements in two switch elements in the G domain of EF-G and other GTPases. These switch elements are thought to initiate the cascade of events that lead to translocation and EF-G cycling between ribosomes, coupling mechanism, overview)
Variants: two EF-G cysteine mutants 58C and 196C react efficiently with 2',7'-difluorofluorescein maleimide, whereas the cysteine-free protein is unreactive
Cloning: recombinant expression of EF-G mutants 58C and 196C
Purification: recombinant EF-G mutants 58C and 196C
Names used: EF-G; elongation factor G

Satpati, P.; Clavaguera, C.; Ohanessian, G.; Simonson, T. Free energy simulations of a GTPase: GTP and GDP binding to archaeal initiation factor 2 (2011), J. Phys. Chem. B, 115, 6749-6763.
Organisms: Saccharolobus solfataricus
Protein: eif2g (Q980A5)
Natural substrates and products: GTP + H2O -> GDP + phosphate
Metals and ions: Mg2+ (required)
KM: substrate and product binding kinetics and thermodynamics with ON and OFF aIF2 , overview
Function: protein:ligand interactions and conformational changes by molecular dynamics and Monte Carlo simulations, overview; physiological function (archaeal initiation factor 2 is a protein involved in the initiation of protein biosynthesis. In its GTP-bound, ON conformation, aIF2 binds an initiator tRNA and carries it to the ribosome. In its GDP-bound, OFF conformation, it dissociates from tRNA, molecular dynamics, overview. AIF2 is largely responsible for recruiting the first, initiator tRNA to the ribosome and positioning it correctly, in register with the start codon of the ribosome-bound mRNA)
Crystal structure: analysis of crystal structures of ON and OFF aIF2 at resolution of 3.0 and 2.15 A
Names used: aIF2; archaeal initiation factor 2

Clementi, N.; Chirkova, A.; Puffer, B.; Micura, R.; Polacek, N. Atomic mutagenesis reveals A2660 of 23S ribosomal RNA as key to EF-G GTPase activation (2010), Nat. Chem. Biol., 6, 344-351.
Organisms: Thermus aquaticus
Natural substrates and products: GTP + H2O -> GDP + phosphate
Substrates and products: GTP + H2O -> GDP + phosphate (Base A 2660 is crucial for GTPase activity of EF-G. Reaction rates using reconstituted ribosomes, single turnover measurement, overview)
Metals and ions: Mg2+ (required)
Inhibitors (-): ribosomes lacking the 23S rRNA and with deletion of SRL region, but not of GAC, inactivate EF-G1
Function: physiological function (the EF-G GTPase mediates the movement of the tRNA2-mRNA complex during translation)
pH optimum: 7.4 (assay at)
Temperature optimum: 37 °C (assay at)
Names used: EF-G GTPase; EF-G1

Walter, J.D.; Hunter, M.; Cobb, M.; Traeger, G.; Spiegel, P.C. Thiostrepton inhibits stable 70S ribosome binding and ribosome-dependent GTPase activation of elongation factor G and elongation factor 4 (2012), Nucleic Acids Res., 40, 360-370.
Organisms: Escherichia coli, Escherichia coli MRE 600
Natural substrates and products: GTP + H2O -> GDP + phosphate [Escherichia coli, Escherichia coli MRE 600]; EF4-ribosome interactions during reverse translocation, overview [Escherichia coli, Escherichia coli MRE 600]
Substrates and products: GTP + H2O -> GDP + phosphate (reaction using Escherichia coli 70S ribosomes, determination of binding of GTPases to 70S ribosomes in the GTP state, formation of 70S ribosome-tRNAPhe -GTPase-GDPNP complexes, multiple-turnover GTP hydrolysis) [Escherichia coli, Escherichia coli MRE 600]
Metals and ions: Mg2+ (required) [Escherichia coli]
Inhibitors (-): Thiostrepton (inhibits the ribosome-stimulated GTPase activity of EF-G and EF4. An EF-G mutant lacking domains 4 and 5 is insensitive to the effects of thiostrepton on both GTPase activity and ribosome binding) [Escherichia coli]
Function: malfunction (an EF-G mutant lacking domains 4 and 5 shows ribosome-stimulated GTP hydrolysis activity 2.5fold slower than that of wild-type full-length EF-G and is insensitive to the effects of thiostrepton on both GTPase activity and ribosome binding) [Escherichia coli]; physiological function (EF-G and EF4 perform ribosome-dependent GTP hydrolysis and bind to conserved bases in 23S rRNA and stabilize ribosomal ratcheting) [Escherichia coli]
pH optimum: 7.5 (assay at) [Escherichia coli]
Temperature optimum: 37 °C (assay at) [Escherichia coli]
Names used: EF-G [Escherichia coli]; EF4 [Escherichia coli]; elongation factor 4 [Escherichia coli]; elongation factor G [Escherichia coli]; LepA [Escherichia coli]

Fabbretti, A.; Brandi, L.; Milon, P.; Spurio, R.; Pon, C.L.; Gualerzi, C.O. Translation initiation without IF2-dependent GTP hydrolysis (2012), Nucleic Acids Res., 40, 7946-55.
Organisms: Escherichia coli, Geobacillus stearothermophilus
Protein: gene infB [Escherichia coli]
KM: substrate binding kinetics of wild-type and mutant IF2s, overview [Escherichia coli]
Function: IF2 mutant E571K, modified in its 30S binding domain IF2-G3, can perform in vitro all individual translation initiation functions of wild-type IF2 and supports faithful messenger RNA translation, despite having a reduced affinity for the 30S subunit and being completely inactive in GTP hydrolysis [Escherichia coli]; physiological function (importance of interdomain communication in IF2, importance of GTP as an IF2 ligand in the early initiation steps and the dispensability of the free energy generated by the IF2 GTPase in the late events of the translation initiation pathway) [Escherichia coli, Geobacillus stearothermophilus]
Variants: E424K (random mutagenesis, the IF2-G3 domain mutant shows a reduced affinity for the 30S ribosomal subunit, the mutant shows complete loss of GTPase activity) [Geobacillus stearothermophilus]; E571K (site-directed mutagenesis, the mutation in the 30S binding domain IF2-G3 disrupts hydrogen bonding between subdomains G2 and G3, so that IF2 acquires a GDP-like conformation and is no longer responsive to GTP binding. The mutant has a 6.5fold reduced affinity for the 30S subunit and is completely inactive in ribosome-dependent GTP hydrolysis. The IF2 E571K mutant is active in 30S initiation complex and initiation dipeptide formation, and supports faithful mRNA translation) [Escherichia coli]; G420E (random mutagenesis, the mutant shows a reduced affinity for both ribosomal subunits) [Geobacillus stearothermophilus]; H301Y (site-directed mutagenesis, GTPase-deficient mutant) [Geobacillus stearothermophilus]; H448S (site-directed mutagenesis, a dominant-lethal substitution, the expression of the mutant causes a rapid growth arrest and a reduction in the number of viable cells by 3 or 4 orders of magnitude within 20-30 min after induction) [Escherichia coli]; H448S/E571K (site-directed mutagenesis, induction of the GTPase-deficient double mutant affects neither the growth of the cells nor the viable counts demonstrating that the E571K mutation is capable of suppressing lethality of the dominant-lethal H448S substitution) [Escherichia coli]; GTPase null mutant E424K of Bacillus stearothermophilus can replace in vivo wild-type IF2 allowing the Escherichia coli infB null mutant to grow with almost wild-type duplication times [Escherichia coli, Geobacillus stearothermophilus]; S387P (random mutagenesis, the mutant shows a reduced affinity for the 30S ribosomal subunit) [Geobacillus stearothermophilus]
Names used: IF2 GTPase [Escherichia coli, Geobacillus stearothermophilus]; translation initiation factor IF2 [Escherichia coli, Geobacillus stearothermophilus]

Voorhees, R.; Schmeing, T.; Kelley, A.; Ramakrishnan, V. The mechanism for activation of GTP hydrolysis on the ribosome (2010), Science, 330, 835-838.
Organisms: Thermus thermophilus, Thermus thermophilus HB8 / ATCC 27634 / DSM 579
Natural substrates and products: GTP + H2O -> GDP + phosphate [Thermus thermophilus, Thermus thermophilus HB8 / ATCC 27634 / DSM 579]
Substrates and products: GTP + H2O -> GDP + phosphate (EF-Tu is in its active conformation, when the switch I loop is ordered, and the catalytic histidine is coordinating the nucleophilic water in position for inline attack on the gamma-phosphate of GTP. The activated conformation is achieved due to a critical and conserved interaction of the histidine with A2662 of the sarcin-ricin loop of the 23S ribosomal RNA. Universal mechanism for GTPase activation and hydrolysis in translational GTPases on the ribosome. Premature GTP hydrolysis in EF-Tu is prevented by a hydrophobic gate consisting of residues Val20 of the P loop and Ile60 of switch I, which restricts access of His84 to the catalytic water) [Thermus thermophilus, Thermus thermophilus HB8 / ATCC 27634 / DSM 579]
Function: metabolism (universal mechanism for GTPase activation and hydrolysis in translational GTPases on the ribosome) [Thermus thermophilus]; physiological function (protein synthesis requires several GTPase factors, including elongation factor Tu, EF-Tu, which delivers aminoacyl-tRNAs to the ribosome) [Thermus thermophilus]
Crystal structure: EF-Tu bound to aminoacyl-tRNA of the 70s ribosome and a GTP analogue, X-ray diffraction structure determination and analysis at 3.1 A resolution [Thermus thermophilus]
Names used: EF-Tu [Thermus thermophilus]; elongation factor Tu [Thermus thermophilus]

Raimo, G.; Masullo, M.; Scarano, G.; Bocchini, V. The site for GTP hydrolysis on the archaeal elongation factor 2 is unmasked by aliphatic alcohols (1996), Biochimie, 78, 832-837.
Organisms: Saccharolobus solfataricus, Saccharolobus solfataricus ATCC 49255
Substrates and products: GTP + H2O -> GDP + phosphate [Saccharolobus solfataricus, Saccharolobus solfataricus ATCC 49255]
Metals and ions: BaCl2 (10 mM, about 8fold stimulation) [Saccharolobus solfataricus]; CaCl2 (10 mM, highest stimulation by BaCl2 (8fold), followed by SrCl2, MgCl2, MnCl2, CaCl2 and CoCl2 in a decreasing order of effectiveness) [Saccharolobus solfataricus]; CoCl2 (10 mM, highest stimulation by BaCl2 (8fold), followed by SrCl2, MgCl2, MnCl2, CaCl2 and CoCl2 in a decreasing order of effectiveness) [Saccharolobus solfataricus]; MgCl2 (10 mM, highest stimulation by BaCl2 (8fold), followed by SrCl2, MgCl2, MnCl2, CaCl2 and CoCl2 in a decreasing order of effectiveness) [Saccharolobus solfataricus]; MnCl2 (10 mM, highest stimulation by BaCl2 (8fold), followed by SrCl2, MgCl2, MnCl2, CaCl2 and CoCl2 in a decreasing order of effectiveness) [Saccharolobus solfataricus]; GTPase stimulated by ethylene glycol and BaCl2 does not require the presence of univalent cations. Li+, Na+, K+ or NH4+ added singularly up to 1 M concentration, do not produce any significant stimulation of SsEF-2 GTPase either in the absence or in the presence of ethylene glycol. They reduce the stimulation of SsEF-2 GTPase by ethylene glycol plus BaCl2 or SrCl2 [Saccharolobus solfataricus]; SrCl2 (10 mM, highest stimulation by BaCl2 (8fold), followed by SrCl2, MgCl2, MnCl2, CaCl2 and CoCl2 in a decreasing order of effectiveness) [Saccharolobus solfataricus]
Activators (+): 1-propanol (stimulation by aliphatic alcohols in a decreasing order of effectiveness: ethylene glycol > 2-propanol > ethanol > glycerol > methanol > 1-propanol) [Saccharolobus solfataricus]; 2-propanol (stimulation by aliphatic alcohols in a decreasing order of effectiveness: ethylene glycol > 2-propanol > ethanol > glycerol > methanol > 1-propanol) [Saccharolobus solfataricus]; ethanol (stimulation by aliphatic alcohols in a decreasing order of effectiveness: ethylene glycol > 2-propanol > ethanol > glycerol > methanol > 1-propanol) [Saccharolobus solfataricus]; ethylene glycoI (60%, 300fold stimulation) [Saccharolobus solfataricus]; glycerol (stimulation by aliphatic alcohols in a decreasing order of effectiveness: ethylene glycol > 2-propanol > ethanol > glycerol > methanol > 1-propanol) [Saccharolobus solfataricus]; methanol (stimulation by aliphatic alcohols in a decreasing order of effectiveness: ethylene glycol > 2-propanol > ethanol > glycerol > methanol > 1-propanol) [Saccharolobus solfataricus]
KM: 0.0009 mM for GTP (pH 7.8, 50°C) [Saccharolobus solfataricus]; 0.001 mM for GTP (pH 7.8, 75°C) [Saccharolobus solfataricus]; 0.0012 mM for GTP (pH 7.8, 60°C) [Saccharolobus solfataricus]; 0.0013 mM for GTP (pH 7.8, 80°C) [Saccharolobus solfataricus]; 0.0014 mM for GTP (pH 7.8, 70°C) [Saccharolobus solfataricus]; 0.0053 mM for GTP (pH 7.8, 87°C) [Saccharolobus solfataricus]; 0.02 mM for GTP (pH 7.8, 91°C) [Saccharolobus solfataricus]; 0.0532 mM for GTP (pH 7.8, 95°C) [Saccharolobus solfataricus]
kcat: 0.023 s-1 for GTP (pH 7.8, 50°C) [Saccharolobus solfataricus]; 0.038 s-1 for GTP (pH 7.8, 60°C) [Saccharolobus solfataricus]; 0.118 s-1 for GTP (pH 7.8, 70°C) [Saccharolobus solfataricus]; 0.152 s-1 for GTP (pH 7.8, 75°C) [Saccharolobus solfataricus]; 0.23 s-1 for GTP (pH 7.8, 80°C) [Saccharolobus solfataricus]; 0.512 s-1 for GTP (pH 7.8, 87°C) [Saccharolobus solfataricus]; 0.558 s-1 for GTP (pH 7.8, 95°C) [Saccharolobus solfataricus]; 0.89 s-1 for GTP (pH 7.8, 91°C) [Saccharolobus solfataricus]
kcat/KM: 11 mM-1 s-1 for GTP (pH 7.8, 95°C) [Saccharolobus solfataricus]; 26 mM-1 s-1 for GTP (pH 7.8, 50°C) [Saccharolobus solfataricus]; 32 mM-1 s-1 for GTP (pH 7.8, 60°C) [Saccharolobus solfataricus]; 45 mM-1 s-1 for GTP (pH 7.8, 91°C) [Saccharolobus solfataricus]; 84 mM-1 s-1 for GTP (pH 7.8, 70°C) [Saccharolobus solfataricus]; 97 mM-1 s-1 for GTP (pH 7.8, 87°C) [Saccharolobus solfataricus]; 152 mM-1 s-1 for GTP (pH 7.8, 75°C) [Saccharolobus solfataricus]; 177 mM-1 s-1 for GTP (pH 7.8, 80°C) [Saccharolobus solfataricus]
Temperature optimum: 60 °C (assay at) [Saccharolobus solfataricus]

de Vendittis, E.; Amatruda, M.R.; Raimo, G.; Bocchini, V. Heterologous expression in Escherichia coli of the gene encoding an archaeal thermoacidophilic elongation factor 2. Properties of the recombinant protein (1997), Biochimie, 79, 303-308.
Organisms: Saccharolobus solfataricus
Natural substrates and products: GTP + H2O -> GDP + phosphate
Substrates and products: GTP + H2O -> GDP + phosphate (displays either the intrinsic or the ribosome-dependent GTPase activity)
KM: 0.0075 mM for GTP (pH 7.5, 60°C)
kcat: 0.9 s-1 for GTP (pH 7.5, 60°C)
Post-translational modification: differently from the wild-type enzyme the recombinant enzyme does not undergo post-translational modification of His603 into diphthamide, as indicated by its inability to be ADP-ribosylated
pH optimum: 7.5 (assay at)
Thermal stability: 95 °C (10 min, 50% inactivation)
Cloning: expression in Escherichia coli using the pT7-7 expression vector
Names used: elongation factor 2

Martucci, N.M.; Lamberti, A.; Arcari, P.; Masullo, M. The eubacterial protein synthesis inhibitor pulvomycin interacts with archaeal elongation factor 1alpha from Sulfolobus solfataricus (2012), Biochimie, 94, 503-509.
Organisms: Saccharolobus solfataricus
Substrates and products: GTP + H2O -> GDP + phosphate
Activators (+): pulvomycin (increasing pulvomycin concentration increased the rate of the intrinsic GTPase catalysed by elongation factor 1alpha, reaching its maximum stimulation effect at 30 mM. Pulvomycin exerts its stimulatory function at all the tested temperatures (45-75°C).)
Inhibitors (-): GDP (GTPase activity in the presence of a molar concentration of NaCl is competitively inhibited); guanosine-5'-[(beta,gamma)-imido]triphosphate (i.e. GppNHp. GTPase activity in the presence of a molar concentration of NaCl is competitively inhibited); pulvomycin (the antibiotic is able to reduce in vitro the rate of protein synthesis however, the concentration of pulvomycin leading to 50% inhibition (173 mM) is two order of magnitude higher but one order lower than that required in eubacteria and eukarya, respectively. Pulvomycin is able to decrease the affinity of the elongation factor toward aa-tRNA only in the presence of GTP, to an extent similar to that measured in the presence of GDP)
Ki: 0.00012 mM for GDP (pH 7.8, 50°C, GTPase activity in the presence 3.6 M NaCl); 0.00047 mM for guanosine-5'-[(beta,gamma)-imido]triphosphate (pH 7.8, 50°C, GTPase activity in the presence 3.6 M NaCl)
KM: 0.00436 mM for GTP (pH 7.8, 50°C, GTPase activity in the presence 3.6 M NaCl)
kcat: 0.003 s-1 for GTP (pH 7.8, 50°C, GTPase activity in the presence 3.6 M NaCl)
kcat/KM: 0.69 mM-1 s-1 for GTP (pH 7.8, 50°C, GTPase activity in the presence 3.6 M NaCl)
pH optimum: 7.8 (assay at)
Temperature optimum: 50 °C (assay at)
Stability: conformational change of the elongation factor takes place upon interaction with the antibiotic. Protection against chemical denaturation of SsEF-1alpha is observed in the presence of pulvomycin
Organic solvents: guanidine-HCl (50% inactivation of GTPase activity at 3.0 M guanidine-HCl in presence 3.6 M NaCl and absence of pulvomycin. 50% inactivation of GTPase activity at 3.6 M guanidine-HCl in presence 3.6 M NaCl and presence of pulvomycin)
Names used: elongation factor 1alpha; SsEF-1alpha